Left side:
- (4Z,7Z,10Z,13Z,16Z)-docosapentaenoate: CHEBI:77226; formula C22H33O2, charge -1; SMILES CCCCC/C=C\C/C=C\C/C=C\C/C=C\C/C=C\CCC(=O)[O-]
- O2 [dioxygen]: CHEBI:15379; formula O2, charge 0; SMILES O=O
Right side:
- (11R)-hydroperoxy-(4Z,7Z,9E,13Z,16Z)-docosapentaenoate [11(R)-HPDoPE(1−)]: CHEBI:747861; formula C22H33O4, charge -1
Status: approved, chemically balanced.

Literature: PMID:26438098

These participants make up RHEA:89567: (4Z,7Z,10Z,13Z,16Z)-docosapentaenoate + O2 = (11R)-hydroperoxy-(4Z,7Z,9E,13Z,16Z)-docosapentaenoate
